Citric acid = cis-Aconitic acid + H2O ( Citrate cycle )
Source: INOH, through Pathway Commons. Organism: Homo sapiens.
The pairs below are inferred automatically from reactions and complexes. Any citations are for those, not for the pair itself. Where INOH names a whole class, such as kinases, every member is listed, tested or not.

Binary relations derived from the pathway's reactions:
Each of Isocitric acid, cis-Aconitic acid, Citric acid is consumed under control of ACO1, ACO2.
Each of Isocitric acid, Citric acid is used to produce cis-Aconitic acid.
cis-Aconitic acid is used to produce Citric acid, Isocitric acid.
Each of ACO1, ACO2 controls production of Citric acid, Isocitric acid, cis-Aconitic acid.

Genes (2): ACO1, ACO2
Small molecules (3): Citric acid; Isocitric acid; cis-Aconitic acid